Compound: Medium-chain acyl-[acyl-carrier protein]
KEGG compound C21927

## Properties
* Formula: C3H4OSR2

## Reactions
* ATP + Medium-chain fatty acid + Acyl-carrier protein <=> AMP + Diphosphate + Medium-chain acyl-[acyl-carrier protein] (R12148, EC 6.2.1.47)

## Comment
* Generic compound in reaction hierarchy
* S-R= acyl-carrier protein

## Cross-references
* PubChem: 376218960
